Reactions and enzymes of one metabolic pathway
- L-proline-[L-prolyl-carrier protein] ligase (EC 6.2.1.53); no enzyme assigned: ATP + L-proline = diphosphate + (L-prolyl)adenylate
   note: natural substrates
   ids: MetaCyc RXN-19079; BRENDA BR52378
- L-prolyl-[peptidyl-carrier protein] dehydrogenase (EC 1.3.8.14): L-prolyl-[PltL prolyl-carrier protein] + oxidized electron-transfer flavoprotein + H+ = 1H-pyrrole-2-carbonyl-[PltL prolyl-carrier protein] + reduced electron-transfer flavoprotein
   note: natural substrates, generic, protein
   ids: MetaCyc RXN-19066
- no enzyme assigned: 1H-pyrrole-2-carbonyl-[PltL prolyl-carrier protein] + chloride + dioxygen + FADH2 = 5-chloro-1H-pyrrole-2-carbonyl-[PltL prolyl-carrier protein] + H2O + FAD
   note: natural substrates, protein
   ids: MetaCyc RXN-19081
- no enzyme assigned: 5-chloro-1H-pyrrole-2-carbonyl-[PltL prolyl-carrier protein] + chloride + dioxygen + FADH2 = 4,5-dichloro-1H-pyrrole-2-carbonyl-[PltL prolyl-carrier protein] + H2O + FAD
   note: natural substrates, protein
   ids: MetaCyc RXN-19082
-  (EC 2.3.1): 4,5-dichloro-1H-pyrrole-2-carbonyl-[PltL prolyl-carrier protein] + malonyl-CoA + NADPH + H+ = 7-(4,5-dichloro-1H-pyrrol-2-yl)-3-hydroxy-5,7-dioxoheptanoyl-[PltL prolyl-carrier protein] + coenzyme A + NADP+ + CO2
   note: The methylation is believed to occur after the condensation of the acetate starter unit and two of the malonyl-CoA externder units. Methylation is followed by condensation of one more extender unit and aromatization |CITS: 17912413[][20552126]|.; natural substrates, protein
   ids: MetaCyc RXN-19083
- no enzyme assigned: (L-prolyl)adenylate + holo-[PltL prolyl-carrier protein] = L-prolyl-[PltL prolyl-carrier protein] + AMP + H+
   note: natural substrates, protein
   ids: MetaCyc RXN-19080
-  (EC 3.1.2): 7-(4,5-dichloro-1H-pyrrol-2-yl)-3-hydroxy-5,7-dioxoheptanoyl-[PltL prolyl-carrier protein] = pyoluteorin + holo-[PltL prolyl-carrier protein] + H2O
   note: natural substrates, protein
   ids: MetaCyc RXN-19077
Gene names in square brackets are Swiss-Prot proteins with that EC number.

Pathway: pyoluteorin biosynthesis (MetaCyc pathway; reactions matched in BKMS-react)